Reaction catalysed:
- tungstate(in) + ATP + H2O = tungstate(out) + ADP + phosphate + H(+)
Rhea reactions: tungstate(in) + ATP + H2O = tungstate(out) + ADP + phosphate + H(+) (RHEA:35027)

Swiss-Prot proteins (8 in 8 organisms):
- Archaeoglobus fulgidus (strain ATCC 49558 / DSM 4304 / JCM 9628 / NBRC 100126 / VC-16): wtpC (O30144)
- Campylobacter jejuni subsp. jejuni serotype O:2 (strain ATCC 700819 / NCTC 11168): tupC (Q0P887)
- Methanocaldococcus jannaschii (strain ATCC 43067 / DSM 2661 / JAL-1 / JCM 10045 / NBRC 100440) (Methanococcus jannaschii): wtpC (Q58762)
- Peptoclostridium acidaminophilum (Eubacterium acidaminophilum): tupC (Q93KD4)
- Pyrococcus abyssi (strain GE5 / Orsay): wtpC (Q9V2C0)
- Pyrococcus furiosus (strain ATCC 43587 / DSM 3638 / JCM 8422 / Vc1): wtpC (Q8U4K3)
- Pyrococcus horikoshii (strain ATCC 700860 / DSM 12428 / JCM 9974 / NBRC 100139 / OT-3): wtpC (O57896)
- Thermococcus kodakarensis (strain ATCC BAA-918 / JCM 12380 / KOD1) (Pyrococcus kodakaraensis (strain KOD1)): wtpC (Q5JEB0)

This is EC 7.3.2.6, ABC-type tungstate transporter.
Other names: tungstate-importing ATPase; tungstate-specific ABC transporter; tungstate transporter
Class: Translocases (EC 7.-.-.-) > Catalysing the translocation of inorganic anions and their chelates (EC 7.3.-.-) > Linked to the hydrolysis of a nucleoside triphosphate (EC 7.3.2.-)
Comments:
- An ATP-binding cassette (ABC) type transporter, characterized by the presence of two similar ATP-binding domains/proteins and two integral membrane domains/proteins.
- The enzyme, characterized from the archaeon Pyrococcus furiosus, the Gram-positive bacterium Eubacterium acidaminophilum and the Gram-negative bacterium Campylobacter jejuni, interacts with an extracytoplasmic substrate binding protein and mediates the import of tungstate into the cell for incorporation into tungsten-dependent enzymes.
- Formerly EC 3.6.3.55.
